Selenoprotein Tissue Homeostasis in MetS Programming: Energy Balance and Cardiometabolic Implications
The Role of Selenoprotein Tissue Homeostasis in MetS Programming: Energy Balance and Cardiometabolic Implications. María Luisa Ojeda, et al. Antioxidants (Basel). 2022 Feb;11(2):394. PMC8869711, F1

Selenoproteins’ possible implication in the hepatic insulin signaling pathway. The binding of insulin to the insulin receptor (IR) triggers consecutive phosphorylation (P) of downstream signaling molecules, resulting in activation of Akt. Additionally, NADPH oxidase (NOX)-mediated ROS production is stimulated by insulin. Reduction of H2O2 by GPx1 may attenuate insulin signaling, as H2O2 is required to inactivate the insulin counter-regulatory phosphatases PTP-1B and PTEN. Moreover, SelP could inhibit adenosine monophosphate-activated protein kinase (AMPK), a metabolic energy sensor, which negatively regulates protein synthesis through the inhibition of the mammalian target of rapamycin (mTOR)-S6 kinase (S6K) pathway, which also modulates IRS phosphorylation. (IRS: insulin receptor substrate; PIP2: phosphatidylinositol 4,5-bisphosphate; PIP3: phosphatidylinositol 3,4,5-trisphosphate; TSC1 and 2: tuberous sclerosis complex 1 and 2).

Possible Homo sapiens genes, matched automatically to the figure's text: GPX1, PTEN, TSC2, MTOR, TSC1, SELP
Possible Mus musculus genes, matched automatically to the figure's text: Gpx1, Pten, Tsc2, Mtor, Tsc1, Selp
